Glycogen biosynthesis in Chlamydia trachomatis serovar L2 (strain ATCC VR-902B / DSM 19102 / 434/Bu)

Class: Glycan biosynthesis

Member: Glycogen synthase, gene glgA (CTL0167), UniProt B0B925, EC 2.4.1.21
  [(1->4)-alpha-D-glucosyl](n) + ADP-alpha-D-glucose = [(1->4)-alpha-D-glucosyl](n+1) + ADP + H(+) [RHEA:18189]
  Evidence for the pathway: by sequence model
Member: 1,4-alpha-glucan branching enzyme GlgB, gene glgB (CTL0245), UniProt B0B998, EC 2.4.1.18
  Transfers a segment of a (1->4)-alpha-D-glucan chain to a primary hydroxy group in a similar glucan chain.
  Evidence for the pathway: by sequence model
